MNXR100097: Glutathione-disulfide reductase

Reaction: NADH + glutathione disulfide + H(+) = 2 glutathione + NAD(+)
Mass and charge balanced.
EC numbers: 1.8.1.7 (glutathione-disulfide reductase)

The same reaction in each source database:
- BiGG GDR (Glutathione-disulfide reductase): 2 Reduced glutathione + Nicotinamide adenine dinucleotide = Oxidized glutathione + H+ + Nicotinamide adenine dinucleotide - reduced
- BiGG GDRh (Glutathione-disulfide reductase, chloroplast): 2 Reduced glutathione + Nicotinamide adenine dinucleotide = Oxidized glutathione + H+ + Nicotinamide adenine dinucleotide - reduced
- BiGG GDRm (Glutathione-disulfide reductase, mitochondria): 2 Reduced glutathione + Nicotinamide adenine dinucleotide = Oxidized glutathione + H+ + Nicotinamide adenine dinucleotide - reduced
- KEGG R00094 (glutathione:NAD+ oxidoreductase): 2 Glutathione + NAD+ <=> Glutathione disulfide + NADH + H+
- Rhea 75699: 2 glutathione + NAD(+) = glutathione disulfide + NADH + H(+)
- SABIO-RK 676: NAD+ + 2 Reduced glutathione = NADH + H+ + Oxidized glutathione
- ModelSEED rxn00070 (glutathione:NAD+ oxidoreductase; R00094; glutathione-disulfide reductase): NAD + 2 GSH = NADH + H+ + Oxidized glutathione
- ModelSEED rxn34788 (glutathione-disulfide reductase, chloroplast; R_GDRh; glutathione-disulfide reductase; glutathione:NAD+ oxidoreductase): NADH + H+ + Oxidized glutathione = NAD + 2 GSH
- ModelSEED rxn34789 (glutathione-disulfide reductase, mitochondria; R_GDRm; glutathione-disulfide reductase; glutathione:NAD+ oxidoreductase): NADH + H+ + Oxidized glutathione = NAD + 2 GSH
- VMH r0021: Nicotinamide adenine dinucleotide + 2 Reduced glutathione => h + Nicotinamide adenine dinucleotide - reduced + Oxidized glutathione
- VMH r0022: Nicotinamide adenine dinucleotide + 2 Reduced glutathione => h + Nicotinamide adenine dinucleotide - reduced + Oxidized glutathione
